Tumour Cell Invasion and Migration (SBML model, repository sybila/bn-ck-analysis)

Publication: PMID 26528548

Understanding the etiology of metastasis is very important in clinical perspective, since it is estimated that metastasis accounts for 90% of cancer patient mortality. Metastasis results from a sequence of multiple steps including invasion and migration. The early stages of metastasis are tightly controlled in normal cells and can be drastically affected by malignant mutations; therefore, they might constitute the principal determinants of the overall metastatic rate even if the later stages take long to occur. To elucidate the role of individual mutations or their combinations affecting the metastatic development, a logical model has been constructed that recapitulates published experimental results of known gene perturbations on local invasion and migration processes, and predict the effect of not yet experimentally assessed mutations. The model has been validated using experimental data on transcriptome dynamics following TGF-β-dependent induction of Epithelial to Mesenchymal Transition in lung cancer cell lines. A method to associate gene expression profiles with different stable state solutions of the logical model has been developed for that purpose. In addition, we have systematically predicted alleviating (masking) and synergistic pairwise genetic interactions between the genes composing the model with respect to the probability of acquiring the metastatic phenotype. We focused on several unexpected synergistic genetic interactions leading to theoretically very high metastasis probability. Among them, the synergistic combination of Notch overexpression and p53 deletion shows one of the strongest effects, which is in agreement with a recent published experiment in a mouse model of gut cancer. The mathematical model can recapitulate experimental mutations in both cell line and mouse models. Furthermore, the model predicts new gene perturbations that affect the early steps of metastasis underlying potential intervention points for innovative therapeutic strategies in oncology.

Compartments: extracellular; cytosol

Species
- ECM [extracellular]: symbol S_3; fixed. Extracellular Matrix
- DNAdamage [extracellular]: symbol S_12; fixed. DNA damage
- NICD [cytosol]: symbol S_1; initial 0; levels 0-1. Intracellular domain of the Notch receptor Name: Neurogenic locus notch homolog protein 1 Gene: NOTCH1 UniProtKB: P46531
- DKK1 [cytosol]: symbol S_2; initial 0; levels 0-1. Name: Dickkopf-related protein 1 Gene Name: DKK1 UNIPROT ID: O94907 Gene ID: 22943
- AKT1 [cytosol]: symbol S_4; initial 0; levels 0-1. UNIPROT ID: P31749 Gene Name: AKT1 Name: RAC-alpha serine/threonine-protein kinase Gene ID: 207
- p63 [cytosol]: symbol S_5; initial 0; levels 0-1. Name: Tumor protein 63 Gene Name: TP63 UNIPROT ID: Q9H3D4 Gene ID: 8626
- p53 [cytosol]: symbol S_6; initial 0; levels 0-1. Name: Cellular tumor antigen p53 Gene Name: TP53 UNIPROT ID: P04637 Gene ID: 7157
- SNAI1 [cytosol]: symbol S_7; initial 0; levels 0-1. Name: Zinc finger protein SNAI1 Gene Name: SNAI1 UNIPROT ID: O95863 Gene ID: 6615
- ZEB1 [cytosol]: symbol S_8; initial 0; levels 0-1. Name: Zinc finger E-box-binding homeobox 1 Gene Name: ZEB1 UNIPROT ID: P37275 Gene ID: 6935
- AKT2 [cytosol]: symbol S_9; initial 0; levels 0-1. Name: RAC-beta serine/threonine-protein kinase Gene Name: AKT2 UNIPROT ID: P31751 Gene ID: 208
- EMT [cytosol]: symbol S_10; initial 0; levels 0-1. Epithelial to Mesenchymal Transition Morphological change epithelial cells undergo in order to gain motility.
- CDH1 [cytosol]: symbol S_11; initial 0; levels 0-1. Name: Cadherin-1 Gene Name: CDH1 UNIPROT ID: P12830 Gene ID: 999
- Apoptosis [cytosol]: symbol S_13; initial 0; levels 0-1. Programmed cell death
- CellCycleArrest [cytosol]: symbol S_14; initial 0; levels 0-1. This node represents when a cell has stopped progressing through the cell cycle.
- CTNNB1 [cytosol]: symbol S_15; initial 0; levels 0-1. Name: Catenin beta-1 Gene Name: CTNNB1 UNIPROT ID: P35222 Gene ID: 1499
- TGFbeta [cytosol]: symbol S_16; initial 0; levels 0-1. Name: Transforming growth factor beta-1 Gene Name: TGFB1 UNIPROT ID: P01137 Gene ID: 7040
- miR203 [cytosol]: symbol S_17; initial 0; levels 0-1. microRNA 203
- TWIST1 [cytosol]: symbol S_18; initial 0; levels 0-1. Name: Twist-related protein 1 Gene Name: TWIST1 UNIPROT ID: Q15672 Gene ID: 7291
- ZEB2 [cytosol]: symbol S_19; initial 0; levels 0-1. Name: Zinc finger E-box-binding homeobox 2 Gene Name: ZEB2 UNIPROT ID: O60315 Gene ID: 9839
- SNAI2 [cytosol]: symbol S_20; initial 0; levels 0-1. Name: Zinc finger protein SNAI2 Gene Name: SNAI2 UNIPROT ID: O43623 Gene ID: 6591
- Metastasis [cytosol]: symbol S_21; initial 0; levels 0-1. Metastasis is the final stage of cancer development whereby secondary tumors in distant organs have formed.
- CDH2 [cytosol]: symbol S_22; initial 0; levels 0-1. Name: Cadherin-2 Gene Name: CDH2 UNIPROT ID: P19022 Gene ID: 1000
- miR200 [cytosol]: symbol S_23; initial 0; levels 0-1. microRNA 200
- p73 [cytosol]: symbol S_24; initial 0; levels 0-1. Name: Tumor protein p73 Gene Name: TP73 UNIPROT ID: O15350 Gene ID: 7161
- Migration [cytosol]: symbol S_25; initial 0; levels 0-1. Migration is a stage of cancer development whereby motile cancer cells spread to other parts of the body.
- SMAD [cytosol]: symbol S_26; initial 0; levels 0-1. Name: Mothers against decapentaplegic homolog 3 Gene Name: SMAD3 UNIPROT ID: P84022 Gene ID: 4088
- miR34 [cytosol]: symbol S_27; initial 0; levels 0-1. microRNA 34
- p21 [cytosol]: symbol S_28; initial 0; levels 0-1. Name: Cyclin-dependent kinase inhibitor 1 Gene Name: CDKN1A UNIPROT ID: P38936 Gene ID: 1026
- ERK [cytosol]: symbol S_29; initial 0; levels 0-1
- GF [cytosol]: symbol S_30; initial 0; levels 0-1. Growth Factors
- VIM [cytosol]: symbol S_31; initial 0; levels 0-1. Name: Vimentin Gene Name: VIM UNIPROT ID: P08670 Gene ID: 7431
- Invasion [cytosol]: symbol S_32; initial 0; levels 0-1. Invasion is a stage of cancer development whereby motile cancer cells pass through the basement membrane and extracellular matrix.

Logical rules
- NICD [cytosol]: level 1 if S_3 = 1 and not (S_6 = 1 or S_5 = 1 or S_27 = 1 or S_24 = 1 or S_23 = 1); otherwise 0
   inputs: p63 [cytosol] (inhibits), p73 [cytosol] (inhibits), p53 [cytosol] (inhibits), ECM [extracellular] (activates), miR200 [cytosol] (inhibits), miR34 [cytosol] (inhibits)
   ECM activates NICD. miR34, miR200, p53, p63, and p73 all express dominance over ECM and inhibit NICD.
- DKK1 [cytosol]: level 1 if S_1 = 1 or S_15 = 1; otherwise 0
   inputs: CTNNB1 [cytosol] (activates), NICD [cytosol] (activates)
   DKK1 is activated by CTNNB1 and NICD.
- AKT1 [cytosol]: level 1 if S_15 = 1 and (S_16 = 1 or S_1 = 1 or S_22 = 1 or S_30 = 1) and not (S_11 = 1 or S_27 = 1 or S_6 = 1); otherwise 0
   inputs: CTNNB1 [cytosol] (activates), GF [cytosol] (activates), NICD [cytosol] (activates), CDH1 [cytosol] (inhibits), CDH2 [cytosol] (activates), p53 [cytosol] (inhibits), TGFbeta [cytosol] (activates), miR34 [cytosol] (inhibits)
   CTNNB1 activates AKT1 in the presence of either CDH2, GF, TGFbeta, or NICD. CDH1, p53, and miR34 are all negative regulators of AKT1 which express dominance over CTNNB1.
- p63 [cytosol]: level 1 if S_12 = 1 and not (S_9 = 1 or S_6 = 1 or S_1 = 1 or S_17 = 1 or S_4 = 1); otherwise 0
   inputs: AKT1 [cytosol] (inhibits), NICD [cytosol] (inhibits), DNAdamage [extracellular] (activates), miR203 [cytosol] (inhibits), p53 [cytosol] (inhibits), AKT2 [cytosol] (inhibits)
   p63 is activated by DNAdamage. AKT1, AKT2, miR203, NICD, and p53 are all inhibitors of p63 which express dominance over DNAdamage.
- p53 [cytosol]: level 1 if S_12 = 1 and not (S_24 = 1 or S_4 = 1 or S_20 = 1 or S_9 = 1) or S_1 = 1 and not (S_24 = 1 or S_4 = 1 or S_20 = 1 or S_9 = 1) or S_27 = 1 and not (S_24 = 1 or S_4 = 1 or S_20 = 1 or S_9 = 1) or S_15 = 1 and not (S_24 = 1 or S_4 = 1 or S_20 = 1 or S_9 = 1); otherwise 0
   inputs: AKT1 [cytosol] (inhibits), SNAI2 [cytosol] (inhibits), CTNNB1 [cytosol] (activates), NICD [cytosol] (activates), DNAdamage [extracellular] (activates), p73 [cytosol] (inhibits), AKT2 [cytosol] (inhibits), miR34 [cytosol] (activates)
   CTNNB1, DNAdamage, miR34, and NICD all activate p53. SNAI2, p73, AKT1, and AKT2 are all negative regulators of p53 which express dominance over CTNNB1, DNAdamage, miR34, and NICD.
- SNAI1 [cytosol]: level 1 if S_18 = 1 and not (S_15 = 1 or S_6 = 1 or S_27 = 1 or S_17 = 1) or S_1 = 1 and not (S_15 = 1 or S_6 = 1 or S_27 = 1 or S_17 = 1); otherwise 0
   inputs: CTNNB1 [cytosol] (inhibits), NICD [cytosol] (activates), TWIST1 [cytosol] (activates), miR203 [cytosol] (inhibits), p53 [cytosol] (inhibits), miR34 [cytosol] (inhibits)
   TWIST1 and NICD activate SNAI1. CTNNB1, p53, miR203, and miR34 are negative regulators of SNAI1 which hold dominance over NICD and TWIST1.
- ZEB1 [cytosol]: level 1 if S_20 = 1 and not (S_23 = 1) or S_1 = 1 and not (S_23 = 1) or S_18 = 1 and S_7 = 1 and not (S_23 = 1) or S_15 = 1 and not (S_23 = 1); otherwise 0
   inputs: SNAI1 [cytosol] (activates), CTNNB1 [cytosol] (activates), SNAI2 [cytosol] (activates), NICD [cytosol] (activates), TWIST1 [cytosol] (activates), miR200 [cytosol] (inhibits)
   SNAI2, NICD, and CTNNB1 upregulate ZEB1. TWIST1 also activates ZEB1, but only in the presence of SNAI1. miR200 is a negative regulator of ZEB1 which expresses dominance over CTNNB1, NICD, SNAI2, and TWIST1.
- AKT2 [cytosol]: level 1 if S_18 = 1 and (S_30 = 1 or S_22 = 1 or S_16 = 1) and not (S_17 = 1) and not (S_6 = 1) and not (S_27 = 1); otherwise 0
   inputs: GF [cytosol] (activates), CDH2 [cytosol] (activates), TWIST1 [cytosol] (activates), miR203 [cytosol] (inhibits), TGFbeta [cytosol] (activates), p53 [cytosol] (inhibits), miR34 [cytosol] (inhibits)
   When miR203, miR34, and p53 are all inactive, TWIST1 activates AKT2 in conjunction with either CDH2, GF, or TGFbeta.
- EMT [cytosol]: level 1 if S_22 = 1 and not (S_11 = 1); otherwise 0
   inputs: CDH2 [cytosol] (activates), CDH1 [cytosol] (inhibits)
   EMT is activated by CDH2 and inhibited by CDH1, which expresses dominance over CDH2.
- CDH1 [cytosol]: level 1 if not (S_18 = 1 or S_7 = 1 or S_19 = 1 or S_8 = 1 or S_20 = 1 or S_9 = 1); otherwise 0
   inputs: SNAI1 [cytosol] (inhibits), SNAI2 [cytosol] (inhibits), TWIST1 [cytosol] (inhibits), ZEB2 [cytosol] (inhibits), AKT2 [cytosol] (inhibits), ZEB1 [cytosol] (inhibits)
   AKT2, SNAI1, ZEB1, ZEB2, SNAI2, and TWIST1 all inhibit CDH1.
- Apoptosis [cytosol]: level 1 if S_24 = 1 and not (S_29 = 1 or S_19 = 1 or S_4 = 1) or S_23 = 1 and not (S_29 = 1 or S_19 = 1 or S_4 = 1) or S_27 = 1 and not (S_29 = 1 or S_19 = 1 or S_4 = 1) or S_6 = 1 and not (S_29 = 1 or S_19 = 1 or S_4 = 1) or S_5 = 1 and not (S_29 = 1 or S_19 = 1 or S_4 = 1); otherwise 0
   inputs: p63 [cytosol] (activates), AKT1 [cytosol] (inhibits), p73 [cytosol] (activates), ZEB2 [cytosol] (inhibits), miR200 [cytosol] (activates), p53 [cytosol] (activates), ERK [cytosol] (inhibits), miR34 [cytosol] (activates)
   p53, p63, p73, miR200, and miR34 are all activators of Apoptosis. ERK, AKT1, and ZEB2 are inhibitors of Apoptosis which express dominance over p53, p63, p73, miR200, and miR34.
- CellCycleArrest [cytosol]: level 1 if S_19 = 1 and not (S_4 = 1) or S_28 = 1 and not (S_4 = 1) or S_27 = 1 and not (S_4 = 1) or S_17 = 1 and not (S_4 = 1) or S_23 = 1 and not (S_4 = 1); otherwise 0
   inputs: AKT1 [cytosol] (inhibits), miR203 [cytosol] (activates), ZEB2 [cytosol] (activates), miR200 [cytosol] (activates), miR34 [cytosol] (activates), p21 [cytosol] (activates)
   ZEB2, p21, miR34, miR200, and miR203 all activate CellCycleArrest. AKT1 is an inhibitor of CellCycleArrest that is dominant over ZEB2, p21, miR34, miR200, and miR203.
- CTNNB1 [cytosol]: level 1 if not (S_23 = 1 or S_6 = 1 or S_22 = 1 or S_11 = 1 or S_5 = 1 or S_4 = 1 or S_2 = 1 or S_27 = 1); otherwise 0
   inputs: AKT1 [cytosol] (inhibits), p63 [cytosol] (inhibits), CDH1 [cytosol] (inhibits), CDH2 [cytosol] (inhibits), p53 [cytosol] (inhibits), miR200 [cytosol] (inhibits), DKK1 [cytosol] (inhibits), miR34 [cytosol] (inhibits)
   DKK1, p53, AKT1, miR34, miR200, CDH1, CDH2 and p63 are all negative regulators of CTNNB1.
- TGFbeta [cytosol]: level 1 if S_3 = 1 and not (S_15 = 1) or S_1 = 1 and not (S_15 = 1); otherwise 0
   inputs: CTNNB1 [cytosol] (inhibits), NICD [cytosol] (activates), ECM [extracellular] (activates)
   ECM and NICD are positive regulators of TGFbeta. CTNNB1 downregulates TGFbeta and is dominant to ECM and NICD.
- miR203 [cytosol]: level 1 if S_6 = 1 and not (S_7 = 1 or S_19 = 1 or S_8 = 1); otherwise 0
   inputs: SNAI1 [cytosol] (inhibits), ZEB2 [cytosol] (inhibits), p53 [cytosol] (activates), ZEB1 [cytosol] (inhibits)
   miR203 is activated by p53. SNAI1, ZEB1, and ZEB2 all inhibit miR203 and express dominance over p53.
- TWIST1 [cytosol]: level 1 if S_15 = 1 or S_1 = 1 or S_7 = 1; otherwise 0
   inputs: SNAI1 [cytosol] (activates), CTNNB1 [cytosol] (activates), NICD [cytosol] (activates)
   SNAI1, NICD, and CTNNB1 all activate TWIST1.
- ZEB2 [cytosol]: level 1 if S_1 = 1 and not (S_17 = 1 or S_23 = 1) or S_7 = 1 and not (S_17 = 1 or S_23 = 1) or S_20 = 1 and S_18 = 1 and not (S_17 = 1 or S_23 = 1); otherwise 0
   inputs: SNAI1 [cytosol] (activates), SNAI2 [cytosol] (activates), NICD [cytosol] (activates), miR203 [cytosol] (inhibits), TWIST1 [cytosol] (activates), miR200 [cytosol] (inhibits)
   SNAI2 activates ZEB2 in conjunction with TWIST1. SNAI1 and NICD also upregulate ZEB2. miR200 and miR203 are inhibitors of ZEB2 which express dominance over SNAI1, SNAI2, and NICD.
- SNAI2 [cytosol]: level 1 if S_1 = 1 and not (S_23 = 1 or S_6 = 1 or S_17 = 1) or S_15 = 1 and not (S_23 = 1 or S_6 = 1 or S_17 = 1) or S_18 = 1 and not (S_23 = 1 or S_6 = 1 or S_17 = 1); otherwise 0
   inputs: CTNNB1 [cytosol] (activates), NICD [cytosol] (activates), TWIST1 [cytosol] (activates), miR203 [cytosol] (inhibits), miR200 [cytosol] (inhibits), p53 [cytosol] (inhibits)
   CTNNB1, NICD, and TWIST1 activate SNAI2. p53, miR203, and miR200 are inhibitors of SNAI2 which express dominance over TWIST1, NICD, and CTNNB1.
- Metastasis [cytosol]: level 1 if S_25 = 1; otherwise 0
   inputs: Migration [cytosol] (activates)
   Migration is a positive regulator of Metastasis.
- CDH2 [cytosol]: level 1 if S_18 = 1; otherwise 0
   inputs: TWIST1 [cytosol] (activates)
   TWIST1 is a positive regulator of CDH2.
- miR200 [cytosol]: level 1 if S_5 = 1 and not (S_20 = 1 or S_9 = 1 or S_7 = 1 or S_8 = 1 or S_19 = 1) or S_6 = 1 and not (S_20 = 1 or S_9 = 1 or S_7 = 1 or S_8 = 1 or S_19 = 1) or S_24 = 1 and not (S_20 = 1 or S_9 = 1 or S_7 = 1 or S_8 = 1 or S_19 = 1); otherwise 0
   inputs: SNAI1 [cytosol] (inhibits), p63 [cytosol] (activates), SNAI2 [cytosol] (inhibits), p73 [cytosol] (activates), ZEB2 [cytosol] (inhibits), p53 [cytosol] (activates), AKT2 [cytosol] (inhibits), ZEB1 [cytosol] (inhibits)
   p53, p63, and p73 all upregulate miR200. AKT2, SNAI1, SNAI2, ZEB1, and ZEB2 all inhibit miR200 and express dominance over p53, p63, and p73.
- p73 [cytosol]: level 1 if S_12 = 1 and not (S_8 = 1 or S_9 = 1 or S_4 = 1 or S_6 = 1); otherwise 0
   inputs: AKT1 [cytosol] (inhibits), DNAdamage [extracellular] (activates), p53 [cytosol] (inhibits), AKT2 [cytosol] (inhibits), ZEB1 [cytosol] (inhibits)
   DNAdamage upregulates p73. AKT1, AKT2, p53, and ZEB1 are all inhibitors of p73 which express dominance over DNAdamage.
- Migration [cytosol]: level 1 if S_31 = 1 and S_32 = 1 and S_10 = 1 and S_9 = 1 and S_29 = 1 and not (S_5 = 1 or S_23 = 1 or S_4 = 1); otherwise 0
   inputs: VIM [cytosol] (activates), Invasion [cytosol] (activates), p63 [cytosol] (inhibits), AKT1 [cytosol] (inhibits), EMT [cytosol] (activates), miR200 [cytosol] (inhibits), AKT2 [cytosol] (activates), ERK [cytosol] (activates)
   VIM activates Migration in conjunction with Invasion, EMT, ERK, and AKT2. AKT1, miR200, and p63 are all negative regulators of Migration which express dominance over VIM.
- SMAD [cytosol]: level 1 if S_16 = 1 and not (S_23 = 1 or S_17 = 1); otherwise 0
   inputs: miR203 [cytosol] (inhibits), miR200 [cytosol] (inhibits), TGFbeta [cytosol] (activates)
   SMAD is activated by TGFbeta. SMAD is also inhibited by miR200 and miR203, which are dominant to TGFbeta.
- miR34 [cytosol]: level 1 if S_9 = 1 and not (S_7 = 1) and not (S_19 = 1) and not (S_8 = 1) and (S_24 = 1 or S_6 = 1) and not (S_4 = 1 or S_5 = 1); otherwise 0
   inputs: SNAI1 [cytosol] (inhibits), AKT1 [cytosol] (inhibits), p63 [cytosol] (inhibits), p73 [cytosol] (activates), ZEB2 [cytosol] (inhibits), p53 [cytosol] (activates), AKT2 [cytosol] (activates), ZEB1 [cytosol] (inhibits)
   When SNAI1, ZEB1, and ZEB2 are inactive, AKT2 activates miR34 in the presence of either p53 or p73. AKT1 and p63 are both inhibitors of miR34 that express dominance over AKT2.
- p21 [cytosol]: level 1 if S_5 = 1 and not (S_29 = 1 or S_4 = 1) or S_26 = 1 and S_1 = 1 and not (S_29 = 1 or S_4 = 1) or S_6 = 1 and not (S_29 = 1 or S_4 = 1) or S_24 = 1 and not (S_29 = 1 or S_4 = 1) or S_9 = 1 and not (S_29 = 1 or S_4 = 1); otherwise 0
   inputs: p63 [cytosol] (activates), AKT1 [cytosol] (inhibits), NICD [cytosol] (activates), p73 [cytosol] (activates), p53 [cytosol] (activates), SMAD [cytosol] (activates), AKT2 [cytosol] (activates), ERK [cytosol] (inhibits)
   AKT2, p73, p63, and p53 all upregulate p21. SMAD also activates p21 in the presence of NICD. ERK and AKT1 are negative regulators of p21 which express dominance over SMAD, AKT2, p53, p63, and p73.
- ERK [cytosol]: level 1 if S_1 = 1 and not (S_4 = 1) or S_22 = 1 and not (S_4 = 1) or S_26 = 1 and not (S_4 = 1) or S_30 = 1 and not (S_4 = 1); otherwise 0
   inputs: AKT1 [cytosol] (inhibits), GF [cytosol] (activates), NICD [cytosol] (activates), CDH2 [cytosol] (activates), SMAD [cytosol] (activates)
   SMAD, CDH2, GF, and NICD are all positive regulators of ERK. AKT1 inhibits ERK and expresses dominance over SMAD, CDH2, GF, and NICD.
- GF [cytosol]: level 1 if S_22 = 1 and not (S_11 = 1) or S_30 = 1 and not (S_11 = 1); otherwise 0
   inputs: GF [cytosol] (activates), CDH2 [cytosol] (activates), CDH1 [cytosol] (inhibits)
   GF and CDH2 activate GF. CDH1 is a negative regulator of GF which expresses dominance over both GF and CDH2.
- VIM [cytosol]: level 1 if S_15 = 1 or S_19 = 1; otherwise 0
   inputs: CTNNB1 [cytosol] (activates), ZEB2 [cytosol] (activates)
   VIM is upregulated by both CTNNB1 and ZEB2.
- Invasion [cytosol]: level 1 if S_15 = 1 or S_26 = 1 and S_22 = 1; otherwise 0
   inputs: CTNNB1 [cytosol] (activates), CDH2 [cytosol] (activates), SMAD [cytosol] (activates)
   Invasion is actived by both CTNNB1 and SMAD in the presence of CDH2.